Severe congenital neutropenias
Severe congenital neutropenias. Julia Skokowa, et al. Nat Rev Dis Primers. ;3:17032-17032. PMC5821468, F5

Main intracellular pathways involving key signalling molecules activated upon binding of granulocyte-colony stimulating factor (G-CSF) to G-CSF receptor (G-CSFR). Tyrosine-protein kinase JAK2 (JAK-2), which is hyperactivated in myeloid cells of patients with severe congenital neutropenia, leads to phosphorylation and activation of the signal transducer and activator of transcription (STAT) 3 and STAT5A, promoting proliferation of haematopoietic stem cells over granulocytic differentiation; sustained activation of STAT5A has been shown in patients with severe congenital neutropenia. Tyrosine-protein phosphatase non-receptor type 11 (SHP-2) is another component of G-CSF signal transduction; SHP-2 induces dephosphorylation and, thereby, activation of tyrosine-protein kinase Lyn, which in turn in association with another tyrosine kinase Syk phosphorylates and activates haematopoietic lineage cell-specific protein (HCLS1), inducing myeloid differentiation of hematopoietic cells ,,,. Substantially increased levels of SHP-2 have been observed in neutrophils from patients with severe congenital neutropenia. In addition, lymphoid enhancer-binding factor 1 (LEF-1) a transcription factor member of the Wnt signalling pathway, is severely diminished in myeloid progenitors of patients with severe congenital neutropenia. LEF-1 activates the granulocyte-specific transcription factor CCAAT/enhancer binding protein alpha (C/EBPα) and its target genes cyclin D1 and c-MYC, as well as anti-apoptotic factor baculoviral IAP repeat-containing protein 5 (survivin). Expression of all these proteins is severely diminished in myeloid cells of patients with severe congenital neutropenia, along with reduced activity of phosphatidylinositol 3-kinases (PI3K), serine/threonine-protein kinases (Akt), HCLS1-associated protein X-1 (HAX-1) and haematopoietic lineage cell-specific protein (HCLS1),. As a consequence G-CSF therapy activates NAMPT and by this the compensatory emergency granulopoiesis pathway: NAMPT converts nicotinamide (NA) into nicotinamide adenine dinucleotide (NAD+), activating NAD+-dependent protein deacetylases, sirtuins (SIRTs), which in turn activate C/EBPβ. Upregulated pathways are shown in red, downregulated in blue.

Text mining of the figure suggests these Homo sapiens genes: CXCR4, LYST, RAB27A, AP3B1, JAGN1, G6PC3, VPS13B, AK2, HAX1, SBDS, GATA2, GFI1, WAS
